Caption: The cAMP chemotactic signaling pathway in D. discoideum cells. Upon cAMP binding, the cAR1 receptor triggers heterotrimeric G protein-independent and -dependent pathways. The G protein-independent pathway involves Erk2 activation, cAR1 phosphorylation, and calcium (Ca2+) influx. The G protein-dependent pathway involves the activation or dissociation of G proteins catalyzed by the GEF activity of cAR1. The activation of G proteins is shown by the light blue box. This is followed by the activation of several signaling molecules, finally leading to chemotaxis. It is still unknown how G protein activity is transmitted to some signaling molecules, including RasG, RasC, Pla2, and cGMP. G proteins are comprised of Gα2 and Gγ subunits, which are myristoylated (Myr) and geranylgeranylated (GG), respectively, for their plasma membrane localization. They undergo complex formation with Gip1 in the cytoplasm, which allows for the spatial regulation of G proteins. The dashed lines represent several or unknown steps.
Paper: Different Heterotrimeric G Protein Dynamics for Wide-Range Chemotaxis in Eukaryotic Cells. Yoichiro Kamimura, et al. Front Cell Dev Biol. 2021;9:724797. PMC8369479, F1
Pathway figure: Different Heterotrimeric G Protein Dynamics for Wide-Range Chemotaxis in Eukaryotic Cells
